tremolite
Rattus norvegicus, Comparative Toxicogenomics Database, MeSH C005846

Effects on cell and tissue processes:
- tremolite results in increased positive regulation of cell death, in Lung (PMID 26818398)
